3-oxo-(21Z,24Z,27Z,30Z,33Z)-hexatriacontapentaenoyl-CoA (cpd40406) in ModelSEED biochemistry

formula C57H90N7O18P3S, charge -4; SMILES CC/C=C\C/C=C\C/C=C\C/C=C\C/C=C\CCCCCCCCCCCCCCCCCC(=O)CC(=O)SCCNC(=O)CCNC(=O)[C@H](O)C(C)(C)COP(=O)([O-])OP(=O)([O-])OC[C@H]1O[C@@H](n2cnc3c(N)ncnc32)[C@H](O)[C@@H]1OP(=O)([O-])[O-]; InChIKey KBBHZGUAXMCNED-WHAHIZGXSA-J

Synonyms: (21Z,24Z,27Z,30Z,33Z)-3-ketohexatriacontapentaenoyl-CoA(4-); (21Z,24Z,27Z,30Z,33Z)-3-ketohexatriacontapentaenoyl-coenzyme A(4-); (21Z,24Z,27Z,30Z,33Z)-3-oxohexatriacontapentaenoyl-coenzyme A(4-); 21cis,24cis,27cis,30cis,33cis-3-oxohexatriacontapentaenoyl-CoA(4-); 3'-phosphonatoadenosine 5'-{3-[(3R)-3-hydroxy-2,2-dimethyl-4-({3-[(2-{[(21Z,24Z,27Z,30Z,33Z)-3-oxohexatriaconta-21,24,27,30,33-pentaenoyl]sulfanyl}ethyl)amino]-3-oxopropyl}amino)-4-oxobutyl] diphosphate}; 3-keto-(21Z,24Z,27Z,30Z,33Z)-hexatriacontapentaenoyl-CoA(4-); 3-oxo-(21Z,24Z,27Z,30Z,33Z)-hexatriacontapentaenoyl-CoA(4-); 3-oxo-C36:5(omega-3)-CoA(4-)

ChEBI 74261

Formed in:
- H+ + Malonyl-CoA + (19Z,22Z,25Z,28Z,31Z)-tetratriacontapentaenoyl-CoA <=> CoA + CO2 + 3-oxo-(21Z,24Z,27Z,30Z,33Z)-hexatriacontapentaenoyl-CoA (rxn50559)
Consumed in:
- NADPH + H+ + 3-oxo-(21Z,24Z,27Z,30Z,33Z)-hexatriacontapentaenoyl-CoA <=> NADP + (3R)-hydroxy-(21Z,24Z,27Z,30Z,33Z)-hexatriacontapentaenoyl-CoA (rxn51006)